Reaction: 1,2-Dibromopropane (MNXM165408) + H2O (WATER) = 2-Bromopropanol (MNXM165865) + H(+) (MNXM1) + bromide (MNXM740736)
Mass and charge balanced.
Compounds:
- 1,2-Dibromopropane (MNXM165408; sabiorkM:21345), C3H6Br2, charge 0, SMILES CC(Br)CBr
- H2O (WATER; mnx:WATER), H2O, charge 0, SMILES [H]O[H]
- 2-Bromopropanol (MNXM165865; sabiorkM:21354), C3H7BrO, charge 0, SMILES CC(Br)CO
- H(+) (MNXM1; mnx:PROTON), H, charge 1, SMILES [H+]
- bromide (MNXM740736; chebi:15858), Br, charge -1, SMILES [Br-]

The same reaction in each source database:
- SABIO-RK: H2O + 1,2-Dibromopropane = Br- + 2-Bromopropanol

Names: haloalkane dehalogenase
EC numbers: 3.8.1.5 (haloalkane dehalogenase)
Source identifiers: SABIO-RK 7247
MetaNetX MNXR133318
